MNXR95517: N-acetyllactosaminide beta-1,3-N-acetylglucosaminyltransferase, Golgi apparatus

Reaction: UDP + Keratan sulfate II biosynthesis, precursor 8 = UDP-N-acetyl-alpha-D-glucosamine + Keratan sulfate II biosynthesis, precursor 7
Not balanced or not checked.
Compounds:
- UDP (MNXM1102128; chebi:58223), C9H11N2O12P2, charge -3, SMILES O=C1C=CN([C@@H]2O[C@H](COP(=O)([O-])OP(=O)([O-])[O-])[C@@H](O)[C@H]2O)C(=O)N1
- Keratan sulfate II biosynthesis, precursor 8 (MNXM12023; biggM:ksii_core2_pre8)
- UDP-N-acetyl-alpha-D-glucosamine (MNXM1104529; chebi:57705), C17H25N3O17P2, charge -2, SMILES CC(=O)N[C@H]1[C@@H](OP(=O)([O-])OP(=O)([O-])OC[C@H]2O[C@@H](N3C=CC(=O)NC3=O)[C@H](O)[C@@H]2O)O[C@H](CO)[C@@H](O)[C@@H]1O
- Keratan sulfate II biosynthesis, precursor 7 (MNXM12021; biggM:ksii_core2_pre7)

The same reaction in each source database:
- BiGG AG13T3g (N-acetyllactosaminide beta-1,3-N-acetylglucosaminyltransferase, Golgi apparatus): H+ + Keratan sulfate II biosynthesis, precursor 8 + UDP C9H11N2O12P2 = Keratan sulfate II biosynthesis, precursor 7 + UDP-N-acetyl-D-glucosamine
